GDP-D-mannose 3', 5'-epimerase
KEGG ortholog K10046
Symbol: GME
EC: 5.1.3.18, 5.1.3.-

Reactions catalysed
GDP-mannose <=> GDP-L-galactose (R00889)
GDP-mannose <=> GDP-L-gulose (R07672)
GDP-L-gulose <=> GDP-L-galactose (R07673)

Pathways
Ascorbate and aldarate metabolism (map00053)
Amino sugar and nucleotide sugar metabolism (map00520)
Metabolic pathways (map01100)
Biosynthesis of secondary metabolites (map01110)
Biosynthesis of cofactors (map01240)
Biosynthesis of nucleotide sugars (map01250)

Modules
Ascorbate biosynthesis, plants, fructose-6P => ascorbate (M00114)

Functional classification
Enzymes > 5. Isomerases > 5.1  Racemases and epimerases > 5.1.3  Acting on carbohydrates and derivatives > 5.1.3.18  GDP-mannose 3,5-epimerase

Genes in model organisms
Arabidopsis thaliana (thale cress): GME
Oryza sativa japonica (Japanese rice): GME-1, GME-2

Cross-references
GO: 0047918

References
Watanabe K et al. Characterization of a GDP-D-mannose 3'',5''-epimerase from rice. Phytochemistry 67:338-46 (2006) doi:10.1016/j.phytochem.2005.12.003
Wolucka BA and Van Montagu M. GDP-mannose 3',5'-epimerase forms GDP-L-gulose, a putative intermediate for the de novo biosynthesis of vitamin C in plants. J Biol Chem 278:47483-90 (2003) PMID:12954627 [A.thaliana]
